# intracellular (part 1 of 4)
Organism: Homo sapiens
Source: UniProt_location, locational category of intercellular communication

Members (12075):
, 113, 2, A1CF, A3GALT2, A4GALT, A4GNT, AAAS, AACS, AADAC, AADAT, AAGAB, AAMDC, AAMP, AANAT, AARS1, AARS2, AARSD1, AASDHPPT, AASS, AATF, AATK, ABAT, ABCA1, ABCA12, ABCA13, ABCA2, ABCA3, ABCA4, ABCA5, ABCA6, ABCA7, ABCB1, ABCB10, ABCB11, ABCB4, ABCB6, ABCB7, ABCB8, ABCB9, ABCC11, ABCC12, ABCC5, ABCD1, ABCD2, ABCD3, ABCD4, ABCE1, ABCF1, ABCG1
ABCG2, ABCG4, ABHD10, ABHD11, ABHD12, ABHD14A, ABHD14B, ABHD17A, ABHD17B, ABHD17C, ABHD5, ABHD6, ABHD8, ABI1, ABI2, ABI3, ABITRAM, ABL1, ABL2, ABLIM1, ABLIM2, ABLIM3, ABO, ABRA, ABRAXAS1, ABRAXAS2, ABT1, ABTB1, ACAA1, ACAA2, ACACA, ACACB, ACAD11, ACAD8, ACAD9, ACADL, ACADM, ACADS, ACADSB, ACADVL, ACAP1, ACAP2, ACAT1, ACAT2, ACBD3, ACBD5, ACBD6, ACD, ACE, ACE2
ACER1, ACER2, ACER3, ACHE, ACIN1, ACKR1, ACKR2, ACKR3, ACKR4, ACLY, ACO1, ACO2, ACOD1, ACOT1, ACOT11, ACOT12, ACOT13, ACOT2, ACOT4, ACOT6, ACOT7, ACOT7L, ACOT8, ACOT9, ACOX1, ACOX2, ACOX3, ACP1, ACP2, ACP3, ACP5, ACP6, ACRBP, ACRV1, ACSBG1, ACSBG2, ACSF2, ACSF3, ACSL1, ACSL3, ACSL4, ACSL5, ACSL6, ACSM1, ACSM2A, ACSM2B, ACSM3, ACSM4, ACSM5, ACSM6
ACSS1, ACSS2, ACSS3, ACTA1, ACTA2, ACTB, ACTBL2, ACTC1, ACTG1, ACTG2, ACTL6A, ACTL6B, ACTL7A, ACTL7B, ACTL8, ACTL9, ACTMAP, ACTN1, ACTN2, ACTN4, ACTR10, ACTR1A, ACTR1B, ACTR2, ACTR3, ACTR3B, ACTR5, ACTR6, ACTR8, ACTRT1, ACTRT2, ACTRT3, ACY1, ACY3, ADA, ADAD1, ADAD2, ADAM10, ADAM11, ADAM15, ADAM30, ADAMTS9, ADAP1, ADAP2, ADAR, ADARB1, ADARB2, ADCK1, ADCK2, ADCY1
ADCY10, ADCY2, ADCY3, ADCY4, ADCY8, ADD1, ADD2, ADD3, ADH1A, ADH1B, ADH1C, ADH4, ADH5, ADH6, ADH7, ADHFE1, ADI1, ADIG, ADIRF, ADK, ADNP, ADNP2, ADPRHL1, ADPRS, ADRA1A, ADRA1B, ADRB1, ADRB2, ADRM1, ADSS1, ADSS2, AEBP1, AEBP2, AEN, AFAP1, AFAP1L1, AFAP1L2, AFF1, AFF2, AFF3, AFF4, AFG1L, AFG2A, AFG2B, AFG3L2, AFMID, AFTPH, AGA, AGAP1, AGAP2
AGAP3, AGBL1, AGBL2, AGBL3, AGBL4, AGBL5, AGER, AGFG1, AGGF1, AGK, AGL, AGMAT, AGMO, AGO1, AGO2, AGO3, AGO4, AGPAT1, AGPAT2, AGPAT3, AGPAT4, AGPAT5, AGPS, AGR2, AGR3, AGRP, AGTPBP1, AGTRAP, AGXT, AGXT2, AHCTF1, AHCY, AHCYL1, AHCYL2, AHDC1, AHI1, AHNAK, AHNAK2, AHR, AHRR, AHSA1, AHSP, AICDA, AIF1, AIF1L, AIFM1, AIFM2, AIFM3, AIM2, AIMP1
AIMP2, AIP, AIPL1, AIRE, AIRIM, AJUBA, AK1, AK2, AK3, AK4, AK5, AK6, AK7, AK8, AK9, AKAP1, AKAP10, AKAP11, AKAP12, AKAP13, AKAP14, AKAP17A, AKAP3, AKAP6, AKAP7, AKAP8, AKAP8L, AKAP9, AKIP1, AKIRIN1, AKIRIN2, AKNA, AKR1A1, AKR1B1, AKR1B10, AKR1B15, AKR1C1, AKR1C2, AKR1C3, AKR1C4, AKR1C8, AKR1D1, AKR1E2, AKR7A2, AKR7A3, AKT1, AKT1S1, AKT2, AKT3, AKTIP
ALAD, ALAS1, ALAS2, ALDH18A1, ALDH1A1, ALDH1A2, ALDH1A3, ALDH1B1, ALDH1L1, ALDH1L2, ALDH2, ALDH3A1, ALDH3A2, ALDH4A1, ALDH5A1, ALDH6A1, ALDH7A1, ALDH8A1, ALDH9A1, ALDOA, ALDOB, ALG1, ALG10, ALG10B, ALG11, ALG12, ALG13, ALG14, ALG2, ALG3, ALG5, ALG6, ALG8, ALG9, ALKBH1, ALKBH2, ALKBH3, ALKBH4, ALKBH5, ALKBH6, ALKBH7, ALKBH8, ALMS1, ALOX12, ALOX12B, ALOX15, ALOX15B, ALOX5, ALOX5AP, ALOXE3
ALPK1, ALPK3, ALPL, ALS2CL, ALX1, ALX3, ALX4, ALYREF, AMACR, AMBP, AMBRA1, AMER1, AMFR, AMIGO1, AMIGO2, AMMECR1, AMN, AMOTL2, AMPH, AMT, ANAPC11, ANAPC13, ANAPC16, ANAPC4, ANAPC5, ANAPC7, ANG, ANHX, ANK1, ANK2, ANK3, ANKFY1, ANKHD1, ANKLE1, ANKLE2, ANKRA2, ANKRD1, ANKRD11, ANKRD12, ANKRD13A, ANKRD13B, ANKRD13C, ANKRD13D, ANKRD16, ANKRD17, ANKRD2, ANKRD23, ANKRD27, ANKRD28, ANKRD31
ANKRD33, ANKRD34B, ANKRD37, ANKRD45, ANKRD49, ANKRD50, ANKRD53, ANKRD54, ANKRD9, ANKS1A, ANKS1B, ANKS3, ANKS6, ANKZF1, ANLN, ANO5, ANO7, ANO9, ANP32A, ANP32B, ANP32E, ANTKMT, ANXA1, ANXA11, ANXA13, ANXA2, ANXA2P2, ANXA6, AOAH, AOC2, AOPEP, AOX1, AP1AR, AP1B1, AP1G1, AP1G2, AP1M1, AP1M2, AP1S1, AP1S2, AP1S3, AP3B1, AP3B2, AP3D1, AP3M1, AP3M2, AP3S1, AP3S2, AP4B1, AP4E1
AP4M1, AP4S1, AP5M1, AP5S1, AP5Z1, APAF1, APBA1, APBA3, APBB1, APBB1IP, APBB2, APBB3, APC, APC2, APEH, APEX1, APEX2, APH1A, API5, APIP, APLF, APLP1, APLP2, APOA5, APOB, APOBEC1, APOBEC3A, APOBEC3B, APOBEC3C, APOBEC3D, APOBEC3F, APOBEC3G, APOBEC3H, APOE, APOL2, APOL3, APOL5, APOL6, APOLD1, APOO, APOOL, APP, APPBP2, APPL1, APPL2, APRT, APTX, AQP11, AQP2, AQP4
AQP5, AQP6, AQP7, AQP8, AQR, AR, ARAP1, ARAP2, ARAP3, ARB2A, ARC, ARCN1, ARF1, ARF3, ARF4, ARF5, ARF6, ARFGAP1, ARFGAP2, ARFGAP3, ARFGEF1, ARFGEF2, ARFGEF3, ARFIP1, ARFIP2, ARFRP1, ARG1, ARG2, ARGFX, ARGLU1, ARHGAP1, ARHGAP10, ARHGAP11A, ARHGAP11B, ARHGAP15, ARHGAP17, ARHGAP18, ARHGAP19, ARHGAP21, ARHGAP22, ARHGAP24, ARHGAP26, ARHGAP27, ARHGAP30, ARHGAP32, ARHGAP35, ARHGAP39, ARHGAP4, ARHGAP44, ARHGAP45
ARHGAP5, ARHGAP6, ARHGDIA, ARHGDIB, ARHGDIG, ARHGEF1, ARHGEF10L, ARHGEF11, ARHGEF12, ARHGEF16, ARHGEF18, ARHGEF2, ARHGEF25, ARHGEF28, ARHGEF3, ARHGEF4, ARHGEF40, ARHGEF5, ARHGEF7, ARHGEF9, ARID1A, ARID1B, ARID2, ARID3A, ARID3B, ARID3C, ARID4A, ARID4B, ARID5A, ARID5B, ARIH1, ARIH2, ARK2C, ARK2N, ARL1, ARL13B, ARL14, ARL14EP, ARL16, ARL17A, ARL2, ARL2BP, ARL3, ARL4A, ARL4C, ARL4D, ARL6, ARL6IP1, ARL6IP4, ARL6IP5
ARL6IP6, ARL8A, ARL8B, ARLN, ARMC1, ARMC10, ARMC12, ARMC5, ARMC8, ARMC9, ARMCX1, ARMCX2, ARMCX3, ARMCX6, ARMH3, ARMS2, ARNT, ARNT2, ARPC1A, ARPC1B, ARPC2, ARPC3, ARPC4, ARPC5, ARPC5L, ARPP19, ARPP21, ARRB1, ARRB2, ARRDC3, ARRDC4, ARSA, ARSB, ARSD, ARSG, ARSI, ARSK, ARSL, ART1, ARV1, ARVCF, ARX, AS3MT, ASAH1, ASAH2, ASAP1, ASAP2, ASAP3, ASB1, ASB10
ASB11, ASB2, ASB3, ASB4, ASB6, ASB8, ASB9, ASCC1, ASCC2, ASCC3, ASCL1, ASCL2, ASCL3, ASCL4, ASCL5, ASDURF, ASF1A, ASF1B, ASH1L, ASH2L, ASIC3, ASPA, ASPH, ASPM, ASPSCR1, ASRGL1, ASS1, ASTL, ASTN1, ASTN2, ASXL1, ASXL2, ASXL3, ASZ1, ATAD1, ATAD2, ATAD2B, ATAD3A, ATAD3B, ATAD5, ATAT1, ATCAY, ATE1, ATF1, ATF2, ATF3, ATF4, ATF5, ATF6, ATF6B
ATF7, ATF7IP, ATF7IP2, ATG10, ATG101, ATG12, ATG13, ATG14, ATG16L1, ATG16L2, ATG2A, ATG2B, ATG3, ATG4A, ATG4B, ATG4C, ATG4D, ATG5, ATG7, ATG9A, ATG9B, ATIC, ATL1, ATL2, ATL3, ATM, ATMIN, ATN1, ATOH1, ATOH7, ATOH8, ATOSA, ATOSB, ATP10A, ATP10B, ATP10D, ATP11A, ATP11B, ATP11C, ATP13A1, ATP13A2, ATP13A3, ATP13A4, ATP1A1, ATP1B3, ATP1B4, ATP2A1, ATP2A2, ATP2A3, ATP2B1
ATP2C1, ATP2C2, ATP5F1A, ATP5F1B, ATP5F1C, ATP5F1D, ATP5F1E, ATP5F1EP2, ATP5IF1, ATP5MC1, ATP5MC2, ATP5MC3, ATP5ME, ATP5MF, ATP5MG, ATP5MGL, ATP5MJ, ATP5MK, ATP5PB, ATP5PD, ATP5PF, ATP5PO, ATP6AP1, ATP6AP2, ATP6V0A1, ATP6V0A2, ATP6V0B, ATP6V0C, ATP6V0D1, ATP6V0E2, ATP6V1A, ATP6V1B2, ATP6V1C1, ATP6V1D, ATP6V1E1, ATP6V1F, ATP6V1G2, ATP6V1H, ATP7A, ATP7B, ATP8A1, ATP8A2, ATP8B1, ATP8B2, ATP8B3, ATP8B4, ATP9A, ATP9B, ATPAF1, ATPAF2
ATPSCKMT, ATR, ATRAID, ATRIP, ATRX, ATXN1, ATXN10, ATXN1L, ATXN2, ATXN2L, ATXN3, ATXN3L, ATXN7, ATXN7L3, ATXN7L3B, ATXN8, ATXN8OS, AUH, AUNIP, AUP1, AURKA, AURKAIP1, AURKB, AURKC, AUTS2, AVEN, AVIL, AVL9, AWAT1, AWAT2, AXDND1, AXIN1, AXIN2, AZI2, AZIN1, AZIN2, AZU1, B3GALNT1, B3GALNT2, B3GALT1, B3GALT2, B3GALT4, B3GALT5, B3GALT6, B3GALT9, B3GAT1, B3GAT2, B3GAT3, B3GLCT, B3GNT2
B3GNT3, B3GNT4, B3GNT5, B3GNT6, B3GNT7, B3GNT8, B3GNT9, B3GNTL1, B4GALNT1, B4GALNT2, B4GALNT3, B4GALNT4, B4GALT1, B4GALT2, B4GALT3, B4GALT4, B4GALT5, B4GALT6, B4GALT7, B4GAT1, B9D1, B9D2, BAALC, BAAT, BABAM1, BABAM2, BACC1, BACE1, BACE2, BACH1, BACH2, BAD, BAG1, BAG3, BAG4, BAG6, BAHD1, BAIAP2, BAIAP2L1, BAIAP2L2, BAIAP3, BAK1, BANF1, BANF2, BANP, BAP1, BARD1, BARGIN, BARHL1, BARHL2
BARX1, BARX2, BATF, BATF2, BATF3, BAX, BAZ1A, BAZ1B, BAZ2A, BAZ2B, BBC3, BBIP1, BBLN, BBOF1, BBOX1, BBS1, BBS2, BBS4, BBS5, BBS7, BBS9, BBX, BCAP29, BCAP31, BCAR1, BCAR3, BCAS1, BCAS2, BCAS3, BCAS4, BCAT1, BCAT2, BCCIP, BCDIN3D, BCKDHA, BCKDHB, BCKDK, BCL10, BCL11A, BCL11B, BCL2, BCL2A1, BCL2L1, BCL2L10, BCL2L11, BCL2L13, BCL2L14, BCL2L2, BCL3, BCL6
BCL6B, BCL9, BCL9L, BCLAF1, BCLAF3, BCO1, BCO2, BCOR, BCORL1, BCS1L, BDH1, BDH2, BDP1, BECN1, BECN2, BEGAIN, BEND2, BEND3, BEND6, BET1, BET1L, BEX1, BEX2, BEX3, BEX4, BEX5, BFAR, BFSP1, BFSP2, BHLHA15, BHLHA9, BHLHE22, BHLHE23, BHLHE40, BHLHE41, BHMT, BICC1, BICD1, BICD2, BICDL1, BICRA, BID, BIK, BIN1, BIN2, BIN3, BIRC2, BIRC3, BIRC5, BIRC6
BIRC7, BIRC8, BIVM, BLCAP, BLID, BLM, BLMH, BLNK, BLOC1S1, BLOC1S2, BLOC1S3, BLOC1S4, BLOC1S6, BLTP1, BLTP2, BLTP3A, BLTP3B, BLVRA, BLVRB, BLZF1, BMAL1, BMAL2, BMI1, BMP1, BMP2K, BMS1, BMX, BNC1, BNC2, BNIP1, BNIP2, BNIP3, BNIP3L, BOD1, BOD1L1, BOD1L2, BOK, BOLA1, BOLA2, BOLA3, BOLL, BOP1, BORCS5, BORCS6, BORCS7, BORCS8, BPHL, BPI, BPIFB3, BPIFB4
BPNT2, BPTF, BRAF, BRAP, BRAT1, BRCA1, BRCA2, BRCC3, BRD1, BRD10, BRD2, BRD3, BRD4, BRD7, BRD8, BRD9, BRDT, BRF1, BRF2, BRI3, BRI3BP, BRINP1, BRINP3, BRIP1, BRIX1, BRK1, BRME1, BRMS1, BRMS1L, BROX, BRPF1, BRPF3, BRSK1, BRSK2, BRWD1, BSCL2, BSG, BSN, BSPRY, BST2, BSX, BTAF1, BTBD1, BTBD10, BTBD18, BTBD2, BTBD3, BTBD6, BTBD7, BTBD8
BTF3, BTK, BTRC, BUB1, BUB1B, BUB3, BUD13, BUD23, BUD31, BYSL, BZW2, C10orf67, C10orf90, C11orf21, C11orf24, C11orf54, C11orf96, C11orf97, C12orf57, C14orf119, C15orf62, C17orf75, C18orf32, C19orf12, C19orf84, C1D, C1QBP, C1orf174, C1orf198, C1orf210, C1orf43, C20orf203, C2CD2L, C2CD3, C2CD4A, C2CD4B, C2CD5, C2orf49, C2orf69, C3orf22, C4orf46, C5AR1, C6orf89, C8orf17, C9orf50, C9orf72, C9orf78, CA1, CA2, CA3
CA5A, CA5B, CA7, CA9, CAB39, CABCOCO1, CABIN1, CABLES1, CABP1, CABP2, CABP4, CABP5, CABP7, CABS1, CABYR, CACFD1, CACNA1C, CACNA1G, CACNB3, CACTIN, CACYBP, CAD, CADPS, CADPS2, CALCOCO1, CALCOCO2, CALD1, CALHM1, CALM1, CALM2, CALM3, CALML6, CALN1, CALR, CALR3, CALU, CALY, CAMK1, CAMK1D, CAMK1G, CAMK2B, CAMK2D, CAMK2G, CAMK2N2, CAMK4, CAMKK1, CAMKK2, CAMKMT, CAMKV, CAMLG
CAMSAP1, CAMSAP2, CAMSAP3, CAMTA1, CAMTA2, CAND1, CAND2, CANT1, CANX, CAPG, CAPN1, CAPN11, CAPN2, CAPN3, CAPN6, CAPN7, CAPN8, CAPNS1, CAPNS2, CAPRIN1, CAPRIN2, CAPS, CAPSL, CAPZA1, CAPZA3, CAPZB, CARD10, CARD11, CARD14, CARD17P, CARD19, CARD8, CARD9, CARF, CARHSP1, CARM1, CARMIL1, CARMIL2, CARMIL3, CARNMT1, CARS1, CARS2, CASC3, CASD1, CASK, CASKIN1, CASKIN2, CASP1, CASP14, CASP3
CASP4, CASP6, CASP7, CASP8, CASP8AP2, CASQ1, CASQ2, CASS4, CASTOR1, CASTOR2, CASZ1, CAT, CATIP, CAV1, CAV2, CAV3, CAVIN1, CAVIN2, CAVIN3, CAVIN4, CBARP, CBFA2T2, CBFA2T3, CBFB, CBL, CBLB, CBLL1, CBLL2, CBLN3, CBR1, CBR3, CBR4, CBS, CBX1, CBX2, CBX3, CBX4, CBX5, CBX6, CBX7, CBX8, CBY1, CC2D1A, CC2D1B, CC2D2A, CCAR1, CCAR2, CCDC102B, CCDC106, CCDC110
CCDC112, CCDC116, CCDC117, CCDC120, CCDC124, CCDC125, CCDC13, CCDC134, CCDC136, CCDC137, CCDC14, CCDC141, CCDC146, CCDC15, CCDC154, CCDC170, CCDC172, CCDC174, CCDC18, CCDC181, CCDC198, CCDC22, CCDC25, CCDC28B, CCDC38, CCDC39, CCDC40, CCDC42, CCDC47, CCDC50, CCDC51, CCDC57, CCDC59, CCDC6, CCDC61, CCDC62, CCDC65, CCDC66, CCDC68, CCDC69, CCDC78, CCDC8, CCDC81, CCDC85B, CCDC86, CCDC88A, CCDC88B, CCDC88C, CCDC89, CCDC90B
CCDC91, CCDC92, CCDC93, CCDC97, CCER1, CCHCR1, CCIN, CCM2, CCN3, CCN6, CCNA1, CCNA2, CCNB1, CCNB1IP1, CCNB3, CCNC, CCND1, CCND2, CCND3, CCNDBP1, CCNE1, CCNE2, CCNF, CCNG1, CCNG2, CCNH, CCNI, CCNK, CCNL1, CCNL2, CCNO, CCNP, CCNT1, CCNT2, CCNY, CCP110, CCPG1, CCS, CCSAP, CCSER2, CCT2, CCT3, CCT4, CCT5, CCT6A, CCT6B, CCT7, CCT8, CCT8L1P, CCT8L2
CCZ1, CCZ1B, CD14, CD164, CD177, CD1A, CD1B, CD1C, CD1D, CD1E, CD274, CD2AP, CD2BP2, CD300LG, CD302, CD33, CD36, CD46, CD5L, CD63, CD68, CD74, CD82, CDADC1, CDAN1, CDC123, CDC14A, CDC14B, CDC14C, CDC16, CDC20, CDC20B, CDC25B, CDC25C, CDC26, CDC27, CDC34, CDC37, CDC37L1, CDC40, CDC42, CDC42BPA, CDC42BPB, CDC42BPG, CDC42EP1, CDC42EP2, CDC42EP3, CDC42EP4, CDC42EP5, CDC42SE1
CDC42SE2, CDC45, CDC5L, CDC6, CDC7, CDC73, CDCA2, CDCA3, CDCA4, CDCA5, CDCA7, CDCA7L, CDCA8, CDH1, CDH13, CDH5, CDIN1, CDIP1, CDIPT, CDK1, CDK10, CDK11A, CDK11B, CDK12, CDK13, CDK14, CDK16, CDK19, CDK2, CDK20, CDK2AP1, CDK2AP2, CDK4, CDK5, CDK5RAP1, CDK5RAP2, CDK5RAP3, CDK6, CDK7, CDK8, CDK9, CDKAL1, CDKL1, CDKL2, CDKL3, CDKL4, CDKL5, CDKN1A, CDKN1B, CDKN1C
CDKN2A, CDKN2AIP, CDKN2B, CDKN2D, CDKN3, CDS1, CDS2, CDT1, CDV3, CDX1, CDX2, CDX4, CDY1, CDY2A, CDYL, CDYL2, CEBPA, CEBPB, CEBPD, CEBPE, CEBPG, CEBPZ, CEBPZOS, CECR2, CEFIP, CELF1, CELF2, CELF3, CELF4, CELF5, CELF6, CEMIP, CEMP1, CENATAC, CENPA, CENPB, CENPBD1P, CENPC, CENPE, CENPF, CENPH, CENPI, CENPK, CENPL, CENPM, CENPN, CENPO, CENPP, CENPQ, CENPS
CENPT, CENPU, CENPV, CENPW, CENPX, CEP104, CEP112, CEP120, CEP126, CEP128, CEP131, CEP135, CEP152, CEP162, CEP164, CEP170, CEP170B, CEP19, CEP192, CEP20, CEP250, CEP290, CEP295, CEP350, CEP41, CEP43, CEP44, CEP55, CEP57, CEP57L1, CEP63, CEP68, CEP70, CEP72, CEP76, CEP78, CEP83, CEP85, CEP85L, CEP89, CEP95, CEP97, CEPT1, CERCAM, CERK, CERKL, CERS1, CERS2, CERS3, CERS4
CERS5, CERS6, CERT1, CES1, CES2, CES3, CETN1, CETN2, CETN3, CFAP100, CFAP107, CFAP119, CFAP126, CFAP141, CFAP144, CFAP144P1, CFAP157, CFAP161, CFAP184, CFAP20, CFAP206, CFAP210, CFAP221, CFAP251, CFAP263, CFAP276, CFAP298, CFAP299, CFAP300, CFAP36, CFAP410, CFAP418, CFAP43, CFAP44, CFAP45, CFAP46, CFAP47, CFAP52, CFAP53, CFAP54, CFAP57, CFAP58, CFAP61, CFAP65, CFAP68, CFAP70, CFAP73, CFAP74, CFAP77, CFAP90
CFAP91, CFAP95, CFAP96, CFDP1, CFL1, CFL2, CFTR, CGAS, CGGBP1, CGRRF1, CH25H, CHAC1, CHAC2, CHAF1A, CHAF1B, CHAMP1, CHCHD1, CHCHD10, CHCHD2, CHCHD2P9, CHCHD3, CHCHD4, CHCHD5, CHCHD6, CHCHD7, CHCT1, CHD1, CHD1L, CHD2, CHD3, CHD4, CHD5, CHD6, CHD7, CHD8, CHD9, CHDH, CHEK1, CHEK2, CHERP, CHFR, CHGA, CHI3L1, CHIC1, CHIC2, CHID1, CHIT1, CHKA, CHM, CHML
CHMP1A, CHMP1B, CHMP2A, CHMP2B, CHMP3, CHMP4A, CHMP4B, CHMP4C, CHMP5, CHMP6, CHMP7, CHODL, CHP1, CHP2, CHPF, CHPF2, CHPT1, CHRAC1, CHRDL2, CHRM3, CHRNA3, CHST1, CHST10, CHST11, CHST12, CHST13, CHST14, CHST15, CHST2, CHST3, CHST4, CHST5, CHST6, CHST7, CHST8, CHST9, CHSY1, CHSY3, CHTF18, CHTF8, CHTOP, CHUK, CIAO1, CIAO2A, CIAO2B, CIAPIN1, CIART, CIB1, CIB2, CIBAR1
CIBAR2, CIC, CIDEA, CIDEB, CIDEC, CIITA, CILK1, CIMAP1A, CIMAP3, CIMIP2A, CIMIP2B, CIMIP2C, CIMIP3, CIMIP4, CINP, CIP2A, CIPC, CIR1, CIRBP, CISD1, CISD2, CISD3, CIT, CITED1, CITED2, CITED4, CIZ1, CKAP2, CKAP2L, CKAP4, CKAP5, CKB, CKM, CKMT1A, CKMT2, CLASP1, CLASP2, CLASRP, CLC, CLCC1, CLCN3, CLCN4, CLCN5, CLCN6, CLCN7, CLEC10A, CLEC11A, CLEC16A, CLEC18A, CLEC18B
CLEC18C, CLEC2B, CLEC2D, CLEC7A, CLGN, CLIC1, CLIC2, CLIC3, CLIC4, CLIC5, CLIC6, CLINT1, CLIP1, CLIP2, CLIP3, CLK1, CLK2, CLK3, CLK4, CLLU1, CLN3, CLN6, CLN8, CLNK, CLNS1A, CLOCK, CLP1, CLPB, CLPP, CLPTM1L, CLPX, CLSPN, CLSTN1, CLSTN2, CLSTN3, CLTA, CLTB, CLTC, CLTCL1, CLUAP1, CLUH, CLVS1, CLVS2, CLXN, CLYBL, CMA1, CMAHP, CMAS, CMBL, CMC1
CMC2, CMC4, CMIP, CMPK1, CMPK2, CMTM6, CMTM8, CMTR1, CMTR2, CMYA5, CNBD2, CNBP, CNDP2, CNEP1R1, CNFN, CNIH1, CNIH2, CNIH4, CNKSR1, CNKSR2, CNKSR3, CNOT1, CNOT10, CNOT11, CNOT2, CNOT3, CNOT4, CNOT6, CNOT6L, CNOT7, CNOT8, CNOT9, CNP, CNPY2, CNPY3, CNR1, CNR2, CNST, CNTD1, CNTF, CNTLN, CNTRL, CNTROB, COA1, COA3, COA4, COA6, COA7, COA8, COASY
COBL, COG1, COG2, COG3, COG4, COG5, COG6, COG7, COG8, COIL, COL21A1, COL22A1, COLEC10, COLGALT1, COLGALT2, COMMD1, COMMD10, COMMD2, COMMD3, COMMD4, COMMD5, COMMD6, COMMD7, COMMD8, COMMD9, COMT, COP1, COPA, COPB1, COPB2, COPE, COPG1, COPG2, COPRS, COPS2, COPS3, COPS4, COPS5, COPS6, COPS7A, COPS7B, COPS8, COPS9, COPZ1, COPZ2, COQ10A, COQ10B, COQ2, COQ3, COQ4
COQ5, COQ6, COQ7, COQ8A, COQ8B, COQ9, CORO1A, CORO1B, CORO1C, CORO2B, CORO7, COTL1, COX10, COX11, COX14, COX15, COX16, COX17, COX18, COX19, COX20, COX4I1, COX4I2, COX5A, COX5B, COX6A1, COX6A2, COX6B1, COX6B2, COX6C, COX7A1, COX7A2, COX7A2L, COX7A2P2, COX7B, COX7B2, COX7C, COX8A, COX8C, CPA3, CPAP, CPE, CPEB1, CPEB2, CPEB3, CPEB4, CPHXL, CPHXL2, CPLANE2, CPLX1
CPLX2, CPNE1, CPNE2, CPNE3, CPNE5, CPNE6, CPNE7, CPOX, CPPED1, CPQ, CPS1, CPSF1, CPSF2, CPSF3, CPSF4, CPSF6, CPSF7, CPT1A, CPT1B, CPT1C, CPT2, CPTP, CR1L, CRABP1, CRABP2, CRACD, CRACR2A, CRADD, CRAMP1, CRAT, CRB2, CRBN, CRCP, CREB1, CREB3, CREB3L1, CREB3L2, CREB3L3, CREB3L4, CREB5, CREBBP, CREBL2, CREBRF, CREBZF, CRELD2, CREM, CRHR1, CRIP3, CRIPT, CRK
CRLF3, CRLS1, CRMP1, CRNKL1, CRNN, CROCC, CROT, CRPPA, CRTC1, CRTC2, CRTC3, CRX, CRY1, CRY2, CRYAA, CRYAB, CRYL1, CRYM, CRYZ, CRYZL1, CS, CSAG1, CSDC2, CSDE1, CSE1L, CSGALNACT1, CSGALNACT2, CSK, CSKMT, CSNK1A1, CSNK1A1L, CSNK1D, CSNK1E, CSNK1G1, CSNK1G2, CSNK1G3, CSNK2A1, CSNK2A2, CSNK2A2IP, CSNK2B, CSPG5, CSPP1, CSRNP1, CSRNP2, CSRNP3, CSRP1, CSRP2, CSRP3, CST7, CSTA
CSTB, CSTF1, CSTF2, CSTF2T, CSTF3, CSTPP1, CT45A1, CT45A10, CT45A3, CT45A5, CT55, CTAG1B, CTBP1, CTBP1-DT, CTBP2, CTBS, CTC1, CTCF, CTCFL, CTDNEP1, CTDP1, CTDSP1, CTDSP2, CTDSPL, CTH, CTIF, CTNNA1, CTNNA2, CTNNA3, CTNNAL1, CTNNB1, CTNNBIP1, CTNNBL1, CTNND1, CTNND2, CTNS, CTPS1, CTR9, CTSA, CTSB, CTSC, CTSD, CTSE, CTSF, CTSG, CTSH, CTSK, CTSL, CTSO, CTSS
CTSV, CTSW, CTSZ, CTTN, CTTNBP2, CTTNBP2NL, CTU1, CTU2, CUBN, CUEDC2, CUL2, CUL3, CUL4B, CUL5, CUL7, CUL9, CUSTOS, CUTC, CUX1, CUX2, CWC15, CWC22, CWC25, CWC27, CXCR4, CXXC1, CXXC4, CXXC5, CYB561, CYB561A3, CYB561D2, CYB5A, CYB5B, CYB5D1, CYB5R3, CYB5R4, CYBC1, CYC1, CYCS, CYFIP1, CYFIP2, CYGB, CYLC1, CYLC2, CYLD, CYP11A1, CYP11B1, CYP11B2, CYP17A1, CYP19A1
CYP1A1, CYP1A2, CYP1B1, CYP21A2, CYP24A1, CYP26A1, CYP26B1, CYP27A1, CYP27B1, CYP27C1, CYP2A13, CYP2A6, CYP2A7, CYP2B6, CYP2C18, CYP2C19, CYP2C8, CYP2C9, CYP2D6, CYP2D7, CYP2E1, CYP2F1, CYP2J2, CYP2R1, CYP2S1, CYP2U1, CYP2W1, CYP39A1, CYP3A4, CYP3A43, CYP3A5, CYP3A7, CYP46A1, CYP4A11, CYP4A22, CYP4B1, CYP4F11, CYP4F12, CYP4F2, CYP4F22, CYP4F3, CYP4F8, CYP4V2, CYP4X1, CYP4Z1, CYP51A1, CYP7A1, CYP7B1, CYP8B1, CYREN
CYRIB, CYS1, CYTH1, CYTH2, CYTH3, CYTIP, D2HGDH, DAAM1, DAB1, DAB2, DAB2IP, DACH1, DACH2, DACT1, DAD1, DAG1, DAGLA, DAO, DAOA, DAP3, DAPK1, DAPK2, DAPK3, DAPP1, DARS1, DARS2, DAW1, DAXX, DAZ1, DAZ2, DAZ3, DAZ4, DAZAP1, DAZAP2, DAZL, DBF4, DBF4B, DBH, DBI, DBN1, DBNL, DBP, DBR1, DBT, DBX1, DBX2, DCAF1, DCAF12, DCAF13, DCAF16
DCAF17, DCAF4L1, DCAF6, DCAF7, DCAF8, DCANP1, DCDC1, DCDC2, DCDC2C, DCK, DCLK2, DCLK3, DCLRE1A, DCLRE1B, DCLRE1C, DCP1A, DCP1B, DCP2, DCPS, DCST1, DCST2, DCSTAMP, DCT, DCTN1, DCTN2, DCTN3, DCTN4, DCTN5, DCTN6, DCTPP1, DCUN1D1, DCUN1D2, DCUN1D3, DCUN1D4, DCUN1D5, DCX, DDAH2, DDB1, DDB2, DDHD1, DDHD2, DDI2, DDIAS, DDIT3, DDIT4, DDIT4L, DDN, DDO, DDOST, DDRGK1
DDT, DDTL, DDX1, DDX10, DDX11, DDX11L8, DDX12P, DDX17, DDX18, DDX19A, DDX19B, DDX20, DDX21, DDX23, DDX24, DDX25, DDX27, DDX28, DDX31, DDX39A, DDX39B, DDX3X, DDX3Y, DDX4, DDX41, DDX42, DDX46, DDX47, DDX49, DDX5, DDX50, DDX51, DDX52, DDX53, DDX54, DDX55, DDX56, DDX59, DDX6, DDX60, DEAF1, DECR1, DECR2, DEDD, DEDD2, DEF6, DEFA4, DEFA5, DEFA6, DEGS1
DEGS2, DEK, DELE1, DENND10, DENND10P1, DENND1A, DENND1B, DENND1C, DENND2A, DENND2B, DENND2D, DENND3, DENND4A, DENND4B, DENND4C, DENND5A, DENND6A, DENND6B, DENR, DEPDC1, DEPDC5, DEPP1, DEPTOR, DERA, DERL1, DERL2, DERL3, DERPC, DES, DESI1, DESI2, DET1, DEUP1, DFFA, DFFB, DGAT1, DGAT2, DGAT2L6, DGCR6, DGCR6L, DGCR8, DGKA, DGKB, DGKD, DGKE, DGKG, DGKH, DGKI, DGKQ, DGKZ
DGLUCY, DGUOK, DHCR24, DHCR7, DHDDS, DHFR, DHFR2, DHH, DHODH, DHRS1, DHRS2, DHRS4, DHRS7, DHRS7B, DHRS7C, DHRS9, DHTKD1, DHX15, DHX16, DHX29, DHX30, DHX32, DHX33, DHX36, DHX37, DHX38, DHX58, DHX8, DHX9, DIABLO, DIAPH1, DIAPH2, DIAPH3, DICER1, DIDO1, DIMT1, DIO1, DIO2, DIO3, DIP2A, DIP2B, DIPK1A, DIPK1B, DIPK1C, DIPK2A, DIS3, DIS3L, DIS3L2, DISC1, DISP3
DIXDC1, DKC1, DKKL1, DLAT, DLC1, DLD, DLEC1, DLG1, DLG2, DLG4, DLG5, DLGAP5, DLK1, DLST, DLX1, DLX2, DLX3, DLX4, DLX5, DLX6, DMAC1, DMAC2, DMAC2L, DMAP1, DMBX1, DMC1, DMD, DMGDH, DMP1, DMPK, DMRT1, DMRT2, DMRT3, DMRTA1, DMRTA2, DMRTB1, DMRTC2, DMTF1, DMTN, DMWD, DMXL2, DNA2, DNAAF1, DNAAF11, DNAAF19, DNAAF2, DNAAF3, DNAAF4, DNAAF5, DNAAF6
DNAAF8, DNAH1, DNAH10, DNAH11, DNAH12, DNAH14, DNAH17, DNAH2, DNAH3, DNAH5, DNAH6, DNAH7, DNAH8, DNAH9, DNAI1, DNAI2, DNAI3, DNAI4, DNAI7, DNAJA1, DNAJA3, DNAJB1, DNAJB11, DNAJB12, DNAJB14, DNAJB2, DNAJB4, DNAJB6, DNAJB9, DNAJC1, DNAJC10, DNAJC11, DNAJC12, DNAJC13, DNAJC14, DNAJC15, DNAJC16, DNAJC17, DNAJC18, DNAJC19, DNAJC2, DNAJC21, DNAJC24, DNAJC27, DNAJC3, DNAJC30, DNAJC5, DNAJC6, DNAJC7, DNAJC8
DNAJC9, DNAL1, DNAL4, DNALI1, DNASE1, DNASE1L1, DNASE1L2, DNASE1L3, DNASE2, DNASE2B, DND1, DNLZ, DNM1, DNM1L, DNM2, DNM3, DNMBP, DNMT1, DNMT3A, DNMT3B, DNMT3L, DNPEP, DNPH1, DNTT, DNTTIP1, DNTTIP2, DOC2A, DOC2B, DOCK1, DOCK10, DOCK2, DOCK3, DOCK4, DOCK5, DOCK6, DOCK8, DOCK9, DOK1, DOK3, DOLK, DOLPP1, DONSON, DOP1A, DOP1B, DOT1L, DPAGT1, DPF1, DPF2, DPF3, DPH1
DPH3, DPM1, DPM2, DPM3, DPP3, DPP7, DPP8, DPP9, DPPA2, DPPA3, DPPA4, DPPA5, DPRX, DPY19L1, DPY19L2, DPY19L3, DPY30, DPYD, DPYSL2, DPYSL3, DPYSL4, DPYSL5, DQX1, DR1, DRAM1, DRAM2, DRAP1, DRC1, DRC12, DRC3, DRC7, DRD1, DRD2, DRG1, DRG2, DRGX, DROSHA, DRP2, DSC3, DSCC1, DSE, DSG1, DSG2, DSG3, DSN1, DSP, DST, DSTYK, DTD1, DTD2
DTL, DTNA, DTNB, DTNBP1, DTWD1, DTWD2, DTX1, DTX2, DTX3, DTX3L, DTX4, DUOXA2, DUS1L, DUS2, DUSP1, DUSP10, DUSP11, DUSP12, DUSP13A, DUSP15, DUSP16, DUSP18, DUSP2, DUSP21, DUSP22, DUSP23, DUSP26, DUSP29, DUSP3, DUSP4, DUSP5, DUSP6, DUSP7, DUSP8, DUSP9, DUT, DUX1, DUX3, DUX4, DUX4L2, DUX4L3, DUX4L4, DUX4L5, DUX4L6, DUX4L7, DUX4L9, DUX5, DUXA, DUXB, DVL1
DVL1P1, DVL2, DVL3, DXO, DYDC1, DYM, DYNAP, DYNC1H1, DYNC1I1, DYNC1I2, DYNC1LI1, DYNC1LI2, DYNC2H1, DYNC2I1, DYNC2I2, DYNC2LI1, DYNLL1, DYNLL2, DYNLRB1, DYNLRB2, DYNLT1, DYNLT2, DYNLT3, DYNLT4, DYRK1A, DYRK1B, DYRK2, DYRK3, DYRK4, DYSF, DZANK1, DZIP1, DZIP1L, DZIP3, E2F1, E2F2, E2F3, E2F4, E2F5, E2F6, E2F7, E2F8, E4F1, EAF1, EAF2, EAPP, EARS2, EBAG9, EBF1, EBF2
EBF3, EBF4, EBNA1BP2, EBP, EBPL, ECD, ECE2, ECH1, ECHDC1, ECHDC2, ECHDC3, ECHS1, ECI1, ECI2, ECPAS, ECRG4, ECSCR, ECSIT, ECT2, EDARADD, EDC3, EDC4, EDEM1, EDEM2, EDEM3, EDF1, EDRF1, EEA1, EED, EEF1A1, EEF1A1P5, EEF1A2, EEF1AKMT1, EEF1AKMT2, EEF1AKMT3, EEF1AKMT4-ECE2, EEF1D, EEF1E1, EEF2, EEF2KMT, EEFSEC, EEIG1, EFCAB2, EFCAB6, EFCAB9, EFHB, EFHC1, EFHC2, EFHD1, EFR3A
EFR3B, EFTUD2, EGFR, EGLN1, EGLN2, EGLN3, EGR1, EGR2, EGR3, EGR4, EHBP1, EHBP1L1, EHD1, EHD2, EHD3, EHD4, EHF, EHHADH, EHMT1, EHMT2, EI24, EID1, EID2, EID2B, EID3, EIF1, EIF1AD, EIF1AX, EIF1AY, EIF2AK2, EIF2AK3, EIF2AK4, EIF2B1, EIF2B2, EIF2B3, EIF2B4, EIF2B5, EIF2D, EIF2S1, EIF2S2, EIF2S3, EIF3A, EIF3B, EIF3C, EIF3CL, EIF3D, EIF3E, EIF3F, EIF3G, EIF3H
EIF3I, EIF3J, EIF3K, EIF3L, EIF3M, EIF4A1, EIF4A3, EIF4E, EIF4E2, EIF4EBP1, EIF4EBP2, EIF4EBP3, EIF4ENIF1, EIF4G1, EIF4H, EIF5, EIF5A, EIF5A2, EIF5AL1, EIF5B, EIF6, EIPR1, ELAC1, ELAC2, ELANE, ELAPOR1, ELAVL1, ELAVL4, ELF1, ELF2, ELF3, ELF4, ELF5, ELK1, ELK3, ELK4, ELL, ELL2, ELL3, ELMO1, ELMO2, ELMO3, ELMOD3, ELOA, ELOA2, ELOB, ELOC, ELOF1, ELOVL1, ELOVL2
ELOVL3, ELOVL4, ELOVL5, ELOVL6, ELOVL7, ELP1, ELP2, ELP3, ELP4, ELP5, ELP6, EMC1, EMC10, EMC2, EMC3, EMC4, EMC6, EMC7, EMC8, EMC9, EMD, EME1, EME2, EMG1, EML1, EML2, EML3, EML4, EML5, EML6, EMP2, EMSY, EMX1, EMX2, EN1, EN2, ENAH, ENC1, ENDOG, ENDOV, ENGASE, ENKD1, ENKUR, ENO1, ENO2, ENO3, ENOPH1, ENOSF1, ENSA, ENTPD2